Regulon: SgaR2 regulon
Organism: Streptococcus pyogenes M1 GAS
Source: RegPrecise 3
Regulator type: Transcription factor
Size: 4 genes in 1 operons
Method: comparative genomics reconstruction; positions are relative to the first gene's start codon
Biological process: Ascorbate utilization
Effector: SgaB2, ascorbate-specific PTS system, EIIB component; HPr, phosphocarrier protein
Regulator family: BglG
Regulator locus tag: SPy1952
Regulog: SgaR2 - Streptococcaceae

Regulated operons:
Operon sgaR2-sgaB2-sgaT2-talS
  Site: CAATTGGACTCAATTT at -69 (score 5)
  sgaR2 (SPy1952): Ascorbate utilization transcriptional regulator SgaR2, BglG family
  sgaB2 (SPy1950): Ascorbate-specific PTS system, EIIB component (EC 2.7.1.69)
  sgaT2 (SPy1949): Ascorbate-specific PTS, EIIC component
  talS (SPy1947): Transaldolase (EC 2.2.1.2)
